# AKT1 (AKT serine/threonine kinase 1) (part 3 of 7)

Organism: Homo sapiens
Source: CollecTRI2
Regulator class: candidate transcription cofactor
Content: signed links from curated resources and from text mining of abstracts (ExTRI2); counts in brackets are statements of an increase or a decrease

Activated targets, continued:
- IL1R1: ExTRI2 (4 up, 0 down); PMID 15271652, 15030977
- IL1RN: ExTRI2 (12 up, 0 down); PMID 22706077, 25461401, 24840811, 20876102, 31865314, 25288745, 22950889
- IL2: ExTRI2 (9 up, 0 down); PMID 11135576, 10974038, 18097023, 38075560, 20870937, 15502157, 30716059
- IL21: ExTRI2 (2 up, 0 down); PMID 22785229, 30568034
- IL22: ExTRI2 (2 up, 0 down); PMID 27409807, 34107271, 31628054
- IL23A: ExTRI2 (6 up, 0 down); PMID 31572367, 25593648, 26528819, 16772307, 21145111, 27054340
- IL25: ExTRI2; PMID 31462074
- IL2RA: ExTRI2 (3 up, 1 down); PMID 15879088, 19841181, 24037540, 38203304, 16428082
- IL2RB (interleukin 2 receptor subunit beta): ExTRI2; PMID 37341216, 30612403, 34894939
- IL32: ExTRI2 (5 up, 0 down); PMID 25157456, 27173130, 18239058, 37261903
- IL33: ExTRI2 (8 up, 1 down); PMID 20206688, 35776887, 33486252, 33547321, 29107673, 32907372, 32563138, 24586149
- IL37: ExTRI2; PMID 30707387
- IL4: ExTRI2 (6 up, 2 down); PMID 23584980, 27053764, 30728070, 29666186, 20798517, 19651524, 31778997
- IL4R: ExTRI2; PMID 17767160, 34922544
- IL5: ExTRI2 (3 up, 0 down); PMID 36219746, 37357549, 31778997, 34697266
- IL6: ExTRI2 (169 up, 27 down); PMID 31307777, 24714064, 25229003, 24375569, 24631773, 28845299, 29055943, 16817229 and 153 more
- IL7R: ExTRI2 (2 up, 1 down); PMID 33229443, 27821177, 24145516
- IL9: ExTRI2 (2 up, 1 down); PMID 28993609, 26062743, 37768067, 29018172, 27629415
- ILF2: ExTRI2; PMID 26573128
- ILF3: ExTRI2 (2 up, 0 down); PMID 35507914, 31144362
- ILK: ExTRI2 (7 up, 0 down); PMID 22768110, 14551191, 17490631, 26286747, 29110225, 24213576, 11007949, 12401518 and 4 more
- IMPDH2: ExTRI2; PMID 33929996
- INS: ExTRI2 (6 up, 2 down); PMID 16440211, 26845041, 19380737, 28589878, 15956255, 18815554, 20061534, 29590649 and 3 more
- INSIG1: ExTRI2; PMID 33842305
- INSL6 (insulin like 6): ExTRI2; PMID 20807758
- INSM1: ExTRI2; PMID 36290282
- INSR (insulin receptor): ExTRI2 (8 up, 3 down); PMID 21215704, 34896640, 25009745, 23844554, 22209745, 32356550, 30807642, 23579487 and 5 more
- IRAK3: ExTRI2 (3 up, 0 down); PMID 36016936, 19414798
- IRF3 (interferon regulatory factor 3): ExTRI2 (7 up, 0 down); PMID 33370582, 31830478, 36174269, 32512010, 20728939, 21106850, 25158146, 31448245
- IRF4 (interferon regulatory factor 4): ExTRI2 (3 up, 0 down); PMID 23138182, 29022922, 28273354, 31572396
- IRS1: ExTRI2 (22 up, 7 down); PMID 23760490, 29152059, 10092613, 37192899, 36085523, 36919849, 11287630, 22975078 and 31 more
- ISG15: ExTRI2; PMID 26833585
- ISYNA1: ExTRI2 (4 up, 0 down); PMID 15683737, 22842066, 34439407, 37005436, 28539967, 33081347, 23417763
- ITGA2: ExTRI2 (3 up, 2 down); PMID 36766725, 26655502, 34461940, 23116973, 33815660, 34113124
- ITGA2B: ExTRI2 (2 up, 0 down); PMID 32456797, 21454454, 32874118
- ITGA4: ExTRI2 (2 up, 0 down); PMID 20796276
- ITGA5: ExTRI2 (5 up, 1 down); PMID 32142723, 34010655, 32955094, 34830238, 31691162, 33531460, 31841757, 24563481
- ITGA6: ExTRI2 (3 up, 0 down); PMID 34707783, 29458046, 38103366
- ITGA7 (integrin subunit alpha 7): ExTRI2; PMID 26941848, 32171528, 33491544
- ITGAL: ExTRI2; PMID 10688643
- ITGAM: ExTRI2 (5 up, 2 down); PMID 16617325, 24915517, 16914291, 35277420
- ITGAV (integrin subunit alpha V): ExTRI2 (5 up, 0 down); PMID 23047866, 34884541, 23659290, 20558745, 32395495
- ITGB1: ExTRI2 (19 up, 4 down); PMID 25843685, 38205641, 21620958, 32803867, 22809628, 32567740, 35966296, 37004120 and 15 more
- ITGB2: ExTRI2 (2 up, 0 down); PMID 36284748, 30548344
- ITGB3: ExTRI2 (5 up, 1 down); PMID 31684995, 29885786, 25979232, 20352060
- ITGB5: ExTRI2; PMID 32395495
- ITPRIPL2 (ITPRIP like 2): ExTRI2; PMID 37715432
- JAG1: ExTRI2, SIGNOR (6 up, 0 down); PMID 38402584, 24694299, 35992379, 26971877, 34669509
- JAK2: ExTRI2 (3 up, 1 down); PMID 22087308, 29033189, 37482261, 16442704, 16912864
- JTB: ExTRI2; PMID 16650994
- JUN: ExTRI2 (23 up, 3 down); PMID 31233189, 23505039, 9448004, 9878764, 11958138, 12905631, 19779850, 15578447 and 22 more
- JUNB: ExTRI2 (3 up, 1 down); PMID 19944019, 23643895, 25303440, 33195216, 23408974, 21135252
- JUND: ExTRI2; PMID 16984917, 24859236
- KCNA3: ExTRI2 (3 up, 0 down); PMID 31790901, 34239419
- KCNA5: ExTRI2; PMID 30787218
- KCNB1: ExTRI2; PMID 24597762
- KCNC4: ExTRI2; PMID 33740620
- KCNE4: ExTRI2; PMID 36459833
- KCNH1: ExTRI2 (3 up, 0 down); PMID 17520698
- KCNH8: ExTRI2; PMID 15009099
- KCNJ11: ExTRI2; PMID 24247737
- KCNMB1: ExTRI2 (3 up, 0 down); PMID 32163656, 20966391
- KCNN3: ExTRI2 (3 up, 0 down); PMID 30664154, 23792675
- KCNN4: ExTRI2 (8 up, 0 down); PMID 23792675, 37371121, 21681579, 24055799, 34183755
- KDM1A: ExTRI2 (2 up, 0 down); PMID 28098854, 26489763
- KDM5A: ExTRI2; PMID 35845066, 27292631
- KDM6B: ExTRI2 (6 up, 0 down); PMID 6553050, 31779639, 29022922, 33784295, 7208653
- KDR: ExTRI2 (26 up, 2 down); PMID 32905444, 30548344, 16872509, 30873824, 17909223, 31308854, 31060904, 36116242 and 21 more
- KHSRP: ExTRI2; PMID 31280269
- KIF11: ExTRI2; PMID 33613109
- KIF14: ExTRI2; PMID 33203790, 38070277
- KIF1B: ExTRI2; PMID 23354307
- KIF2A: ExTRI2 (2 up, 1 down); PMID 32106376, 36447525
- KIF4A: ExTRI2; PMID 29396392
- KIF5B: ExTRI2; PMID 30779215
- KIT (KIT proto-oncogene, receptor tyrosine kinase): ExTRI2 (5 up, 0 down); PMID 35710779, 34582363, 38044947, 29467020, 26309489, 28168101, 37649725, 28442505
- KITLG (KIT ligand): ExTRI2 (2 up, 1 down); PMID 19337320, 28096202, 30612403, 34774699
- KL: ExTRI2; PMID 21672148, 27733247, 36325267, 27808000
- KLB: ExTRI2; PMID 34094665
- KLF14: ExTRI2; PMID 30400002
- KLF2: ExTRI2 (6 up, 2 down); PMID 19106103, 24162775, 34623920, 33707688, 37795100, 36343159
- KLF4: ExTRI2 (14 up, 0 down); PMID 36055034, 22835519, 19779097, 30664155, 34120891, 21484412, 23895397, 24321547 and 4 more
- KLF5: ExTRI2 (4 up, 1 down); PMID 35731168, 30773645, 36142408, 36042208, 28165488, 34799978
- KLF7 (KLF transcription factor 7): ExTRI2; PMID 37554278
- KLF8: ExTRI2 (4 up, 0 down); PMID 28066139, 18353772
- KLK10: ExTRI2; PMID 18515984
- KLK11: ExTRI2; PMID 18515984
- KLK3: ExTRI2 (12 up, 1 down); PMID 12970746, 34599276, 18627304, 22016349, 21031436, 31077419, 17044040, 25220373 and 1 more
- KLK4: ExTRI2; PMID 18515984
- KLRC1: ExTRI2 (6 up, 0 down); PMID 28165192, 37030020
- KMT2A: ExTRI2 (2 up, 0 down); PMID 19318494
- KPNA2: ExTRI2; PMID 34903711
- KRT1: ExTRI2; PMID 26045045
- KRT10: ExTRI2 (3 up, 0 down); PMID 27584795, 26045045, 27060689
- KRT15 (keratin 15): ExTRI2; PMID 33523535
- KRT16: ExTRI2; PMID 33149756
- KRT17: ExTRI2 (2 up, 0 down); PMID 33149756, 37929023
- KRT18: ExTRI2 (3 up, 1 down); PMID 22452884, 24816687, 20811358, 16339203, 37648299
- KRT19 (keratin 19): ExTRI2 (2 up, 0 down); PMID 27610015, 36253446
- KRT8: ExTRI2; PMID 24190390
- LAMB1: ExTRI2; PMID 16408277
- LAMC2: ExTRI2 (3 up, 1 down); PMID 36483681, 26577606, 30797819, 32568182
- LAMP1: ExTRI2; PMID 23639256
- LAMP2: ExTRI2; PMID 23512787
- LAPTM4B: ExTRI2 (2 up, 0 down); PMID 25714029, 20711237
- LASP1: ExTRI2 (2 up, 0 down); PMID 30326930, 37542342, 30372896
- LAT: ExTRI2; PMID 10975833
- LCN2: ExTRI2 (7 up, 5 down); PMID 19056725, 23200669, 27416888, 24240113, 19887608, 16478789, 37705495, 24149112 and 1 more
- LCP1: ExTRI2; PMID 28981098
- LCP2: ExTRI2; PMID 11113155
- LDHA: ExTRI2 (9 up, 4 down); PMID 36728674, 35090526, 28345605, 32020232, 26251974, 31991719, 36467556, 28689265 and 4 more
- LDHB (lactate dehydrogenase B): ExTRI2; PMID 21199794
- LEF1: ExTRI2 (2 up, 0 down); PMID 22436613, 27110266
- LEP: ExTRI2 (21 up, 2 down); PMID 21304902, 21806545, 9231812, 24405299, 27381457, 28200227, 22310000, 31767180 and 9 more
- LEPR: ExTRI2 (2 up, 0 down); PMID 30954605, 23963458
- LETM1: ExTRI2; PMID 24333006
- LETMD1: ExTRI2 (7 up, 0 down); PMID 16949218, 20423485, 21138632, 26309489
- LGALS1: ExTRI2 (2 up, 0 down); PMID 25850433, 33599733, 38015516
- LGALS3 (galectin 3): ExTRI2 (6 up, 0 down); PMID 34021445, 25180794, 36073215, 26844528, 31539103, 31298346, 38017376
- LGALS3BP: ExTRI2 (3 up, 0 down); PMID 19017490, 33754417
- LGALS9: ExTRI2; PMID 37341216
- LGI1: ExTRI2; PMID 15047712
- LGR5 (leucine rich repeat containing G protein-coupled receptor 5): ExTRI2 (3 up, 0 down); PMID 28345588, 26399781, 35169117
- LHCGR: ExTRI2 (4 up, 1 down); PMID 23754802, 28137614, 37992829
- LIF: ExTRI2 (3 up, 0 down); PMID 28676452, 24310780, 21527666
- LIFR (LIF receptor subunit alpha): ExTRI2 (2 up, 0 down); PMID 25037569, 34658294
- LILRB2 (leukocyte immunoglobulin like receptor B2): ExTRI2 (2 up, 0 down); PMID 33537094
- LIMK1: ExTRI2 (4 up, 1 down); PMID 11784854, 21868383, 11340065, 10652353, 9655398
- LIMK2: ExTRI2; PMID 11340065
- LIN28B: ExTRI2; PMID 34631282
- LINC00473: ExTRI2; PMID 33236136
- LINC01546: ExTRI2; PMID 33046716
- LINC01614: ExTRI2; PMID 35687049
- LLGL1: ExTRI2; PMID 34624316
- LMO4: ExTRI2 (2 up, 0 down); PMID 38156380
- LNPEP: ExTRI2; PMID 16787541
- LONP1: ExTRI2; PMID 31406245
- LOX: ExTRI2 (8 up, 1 down); PMID 21893029, 21498085, 27383273, 28951129, 29472856, 34815382
- LOXL1: ExTRI2 (2 up, 0 down); PMID 34569648, 27383273
- LPAR2: ExTRI2 (2 up, 0 down); PMID 11583630
- LPIN1: ExTRI2; PMID 36380131
- LPL: ExTRI2 (6 up, 1 down); PMID 18460599, 30925325, 20693566, 23002036, 29680740, 28126606, 32356550
- LRP1: ExTRI2 (3 up, 1 down); PMID 32400857, 28743230, 19115269
- LRP2: ExTRI2 (6 up, 0 down); PMID 29187367, 36330072, 31737684, 36922642
- LRP6: ExTRI2; PMID 23667667
- LTB: ExTRI2; PMID 26206664
- LTBP2: ExTRI2 (2 up, 0 down); PMID 32826876
- LTBR: ExTRI2; PMID 26206664
- LY9: ExTRI2 (3 up, 0 down); PMID 31332162
- MACC1: ExTRI2; PMID 29961813
- MADD: ExTRI2; PMID 22998497, 20484047
- MAF: ExTRI2 (2 up, 0 down); PMID 34285131, 34715493
- MAFA: ExTRI2 (3 up, 0 down); PMID 31001561, 24415347, 23595988
- MALAT1: ExTRI2 (2 up, 0 down); PMID 32708561, 30431104
- MAP2: ExTRI2 (3 up, 0 down); PMID 23156673, 28395287, 29393372, 29137974
- MAP2K1: ExTRI2; PMID 29054405
- MAP2K2: ExTRI2; PMID 29054405
- MAP2K3 (mitogen-activated protein kinase kinase 3): ExTRI2 (2 up, 0 down); PMID 11304531, 12024021
- MAP2K7: ExTRI2 (13 up, 4 down); PMID 25284585, 23505039, 32571022, 9312068, 23701950, 18367585, 11402047, 9890951 and 8 more
- MAP3K1: ExTRI2 (2 up, 1 down); PMID 18367585, 16886662, 12242663
- MAP3K10: ExTRI2; PMID 9927197
- MAP3K14 (mitogen-activated protein kinase kinase kinase 14): ExTRI2; PMID 15684423
- MAP3K8: ExTRI2; PMID 12138205
- MAP3K9 (mitogen-activated protein kinase kinase kinase 9): ExTRI2; PMID 36248995
- MAPK1: ExTRI2 (48 up, 26 down); PMID 25284585, 16367946, 28105192, 11756405, 18448277, 32553076, 19139116, 28279977 and 63 more
- MAPK3: ExTRI2 (3 up, 1 down); PMID 35833337, 15677629, 37482261, 38202644, 16984397, 33692853, 18275042, 15160999 and 1 more
- MAPK9: ExTRI2 (4 up, 0 down); PMID 9464532, 10386621, 12859971, 11593437
- MAPKAP1: ExTRI2; PMID 24009857, 23684622
- MAPKAPK2: ExTRI2 (2 up, 0 down); PMID 21508686, 11756555
- MARCKS: ExTRI2; PMID 17284528
- MAT2B (methionine adenosyltransferase 2 non-catalytic beta subunit): ExTRI2; PMID 32827238
- MAVS: ExTRI2; PMID 25850711
- MBL2: ExTRI2; PMID 26144282
- MBP: ExTRI2 (11 up, 1 down); PMID 29704198, 20844127, 25451297, 27098694, 23335052, 25060812, 34071138, 37817523 and 3 more
- MCAM: ExTRI2 (6 up, 1 down); PMID 34662464, 24743054, 26004137
- MCL1: ExTRI2 (72 up, 21 down); PMID 30213730, 32305283, 24434521, 10454566, 23754237, 14999683, 27757735, 19523441 and 79 more
- MCM7: ExTRI2; PMID 34650692
- MDM2: ExTRI2 (36 up, 8 down); PMID 36588841, 26739095, 12138399, 17329361, 19124015, 15134532, 25480405, 34298892 and 61 more
- MDM4: ExTRI2 (8 up, 1 down); PMID 24285179, 25394965, 24531716, 24232099, 22338177, 29552226
- MED1 (mediator complex subunit 1): ExTRI2 (2 up, 0 down); PMID 23538858
- MEF2A (myocyte enhancer factor 2A): ExTRI2 (3 up, 0 down); PMID 19106103, 25087096
- MEF2C: ExTRI2 (4 up, 1 down); PMID 19414636, 10973962, 21689744, 15651327, 22891246, 37568789
- MELK: ExTRI2; PMID 17722061
- MELTF: ExTRI2; PMID 30619121
- MEST: ExTRI2; PMID 37603095
- MET: ExTRI2 (2 up, 1 down); PMID 28939129, 36229759
- METTL1: ExTRI2; PMID 31463732
- METTL3: ExTRI2; PMID 37644500
- MFGE8: ExTRI2; PMID 34231342
- MFHAS1: ExTRI2; PMID 29168081
- MFN2: ExTRI2 (6 up, 3 down); PMID 37838311, 26566676, 24134518, 36765376, 24610934
- MGMT: ExTRI2 (2 up, 0 down); PMID 37451151, 24469053, 32233996, 31865606, 37524206
- MIA3 (MIA SH3 domain ER export factor 3): ExTRI2, GOA (2 up, 0 down); PMID 28341552
- MICA: ExTRI2 (5 up, 0 down); PMID 32135122, 24885711, 32631421
- MICB: ExTRI2 (2 up, 0 down); PMID 22301547, 24885711
- MID1: ExTRI2; PMID 28512198
- MIF: ExTRI2 (3 up, 1 down); PMID 35567291, 31396337, 25168062, 31608058, 38111913
- MIP: ExTRI2; PMID 20478381
- MIR100: ExTRI2; PMID 33915898
- MIR101-1: ExTRI2 (2 up, 0 down); PMID 22037550, 21068409
- MIR106B: ExTRI2; PMID 28422740
- MIR107: ExTRI2; PMID 27571925, 22482882
- MIR10B: ExTRI2 (2 up, 0 down); PMID 30844757
- MIR126: ExTRI2 (5 up, 2 down); PMID 27870587, 27673690, 29710530, 30741632, 21249429, 35412895
- MIR135B: ExTRI2 (2 up, 0 down); PMID 32710946
- MIR181C: ExTRI2; PMID 19699171
- MIR183: ExTRI2 (3 up, 0 down); PMID 22705645, 25211657
- MIR200A: ExTRI2; PMID 32922621
- MIR206: ExTRI2 (2 up, 0 down); PMID 38008429
- MIR210: ExTRI2 (5 up, 0 down); PMID 23831622, 23579275, 25341039, 25263437
- MIR221: ExTRI2 (2 up, 0 down); PMID 31828133, 31885694, 31801250
- MIR222: ExTRI2; PMID 31394192, 29098549, 27746366
- MIR29A: ExTRI2; PMID 30186853
- MIR31: ExTRI2 (6 up, 0 down); PMID 25229239, 28097093, 26525105
- MIR34B: ExTRI2; PMID 29893976
- MIR34C: ExTRI2; PMID 27156573
- MIR3653: ExTRI2; PMID 29066512
- MIR375: ExTRI2; PMID 30140011
- MIR4286: ExTRI2; PMID 31074594
- MIR486-1: ExTRI2 (2 up, 0 down); PMID 20142475, 24342526
- MIR510: ExTRI2; PMID 23971998
- MIR5188: ExTRI2 (2 up, 0 down); PMID 32902145
- MIR526B: ExTRI2 (2 up, 0 down); PMID 25733698
- MIR655: ExTRI2; PMID 29321644
- MKI67 (marker of proliferation Ki-67): ExTRI2; PMID 32181480, 36219746, 30904441, 37044030, 35539339
- MLIP: ExTRI2 (2 up, 0 down); PMID 22327314, 21617849, 24848107
- MLXIPL: ExTRI2 (2 up, 1 down); PMID 35538534, 30833219, 27194471, 34685767
- MMP1: ExTRI2 (25 up, 14 down); PMID 20201953, 28884475, 27412967, 21440529, 23577625, 18332138, 21872446, 28570642 and 18 more
- MMP12: ExTRI2 (5 up, 0 down); PMID 26635114, 17198748, 15802269, 34319576, 30510777
- MMP13: ExTRI2 (45 up, 6 down); PMID 23389849, 19038372, 25835975, 25595313, 25846944, 27307356, 24385683, 25789966 and 31 more
- MMP14: ExTRI2 (27 up, 5 down); PMID 20620173, 24733393, 23166329, 12592384, 27174608, 23354307, 17534446, 27155335 and 23 more
- MMP15: ExTRI2; PMID 27184932
- MMP2 (matrix metallopeptidase 2): ExTRI2 (222 up, 36 down); PMID 23042947, 26509796, 18063683, 34142438, 22948179, 26058729, 29151962, 20698845 and 219 more
- MMP26: ExTRI2; PMID 31485617
- MMP28 (matrix metallopeptidase 28): ExTRI2 (3 up, 0 down); PMID 35989499, 23896774, 25573338
- MMP3: ExTRI2 (14 up, 7 down); PMID 27174608, 36403850, 31809475, 17198748, 30611853, 19279691, 33995548, 31789389 and 8 more
- MMP7 (matrix metallopeptidase 7): ExTRI2 (19 up, 5 down); PMID 26792722, 21923160, 19644051, 28586035, 34374933, 21999204, 36454256, 12808021 and 14 more
- MMP8: ExTRI2 (2 up, 0 down); PMID 36608565, 26872724
- MMP9: ExTRI2 (344 up, 51 down); PMID 26062523, 22820188, 26509796, 25656647, 16870179, 36865920, 17158602, 21840940 and 324 more
- MNAT1: ExTRI2; PMID 37232506
- MND1: ExTRI2; PMID 37817120
- MOG: ExTRI2; PMID 37817523
- MPO: ExTRI2; PMID 26719020, 17586659
- MPZ: ExTRI2 (4 up, 0 down); PMID 30460055, 34071138
- MRC1: ExTRI2 (3 up, 0 down); PMID 27224911, 28292218, 30348950
- MSH2: ExTRI2; PMID 25490383
- MSH3: ExTRI2 (2 up, 0 down); PMID 27038543, 21362217
- MSI1: ExTRI2; PMID 32786108
- MSLN: ExTRI2; PMID 21401757, 17554083
- MSN: ExTRI2; PMID 15047866
- MSR1: ExTRI2 (4 up, 1 down); PMID 11597931, 22687273, 17452451
- MT1M: ExTRI2; PMID 32495853
- MTDH: ExTRI2 (9 up, 1 down); PMID 17704808, 25304263, 34203598, 23912246, 36348199, 29710674, 31114332, 31814737 and 4 more
- MTHFD2 (methylenetetrahydrofolate dehydrogenase (NADP+ dependent) 2, methenyltetrahydrofolate cyclohydrolase): ExTRI2 (3 up, 0 down); PMID 33782411, 36601741
- MTMR14: ExTRI2; PMID 32768948
- MTOR: ExTRI2 (241 up, 48 down); PMID 18519641, 18378082, 19799425, 35095515, 35603567, 17172425, 19504044, 31461843 and 484 more
- MTRR: ExTRI2; PMID 24012499
- MTTP: ExTRI2; PMID 36643045
- MUC1: ExTRI2 (5 up, 3 down); PMID 27989877, 24971507, 30547804, 22689062, 17545635, 30935395, 31431194, 30046347 and 1 more
- MUC16: ExTRI2 (5 up, 0 down); PMID 31039761, 29716620, 31966066
- MUC2: ExTRI2 (10 up, 0 down); PMID 36977699, 29767093, 15665513, 28983630, 20198339, 24895124, 28640835
- MUC4: ExTRI2; PMID 36285687
- MUC5AC: ExTRI2 (23 up, 13 down); PMID 25036673, 34421304, 28024734, 34167450, 23768102, 22389405, 29943626, 16009452 and 18 more
- MVP: ExTRI2 (2 up, 0 down); PMID 32007917, 35433709
- MYB: ExTRI2 (6 up, 1 down); PMID 33339133, 37947157, 37929023, 33850634, 15927960, 31719683, 28954282, 35600365
- MYBL2: ExTRI2 (3 up, 0 down); PMID 28784180, 34078416
- MYC (MYC proto-oncogene, bHLH transcription factor): ExTRI2 (90 up, 21 down); PMID 34075790, 36844467, 28835051, 24508371, 29531833, 20697353, 21135252, 30528730 and 120 more
- MYCN: ExTRI2 (6 up, 0 down); PMID 23468863, 35018218, 17222400, 32259094, 27935099, 24759734, 29581860, 20025076 and 1 more
- MYH6: ExTRI2; PMID 30449288
- MYH9: ExTRI2; PMID 31594754, 31754475, 29107696
- MYO5A: ExTRI2; PMID 36858500
- MYOCD: ExTRI2 (4 up, 1 down); PMID 25201081, 26305684, 24106278, 28327554, 23554919
- MYOD1: ExTRI2 (6 up, 1 down); PMID 15173318, 10051597, 10973962, 21689744, 38223826, 15651327, 24963862
- MYOG: ExTRI2 (14 up, 5 down); PMID 10973962, 23732671, 26146542, 11861503, 15489316, 15208659, 37435895, 21886180 and 6 more
- MYRF: ExTRI2; PMID 36361730
- NADK: ExTRI2; PMID 34468375
- NAMPT: ExTRI2 (3 up, 0 down); PMID 30799084, 16736128
- NANOG: ExTRI2 (31 up, 3 down); PMID 37919788, 22272916, 28614911, 20661723, 22683858, 33468992, 34242346, 22385658 and 24 more
- NANOGP8: ExTRI2 (2 up, 0 down); PMID 28453235
- NAP1L1: ExTRI2 (2 up, 0 down); PMID 22956732, 29572888, 26824453
- NAV1: ExTRI2; PMID 31258677
- NCAM1: ExTRI2; PMID 31336622
- NCDN: ExTRI2; PMID 23086522
- NCF2: ExTRI2; PMID 8036496, 11513579, 8550629, 14761978, 7947751
- NCKAP1: ExTRI2; PMID 14765121
- NDN: ExTRI2; PMID 21862615
- NDRG1: ExTRI2 (5 up, 2 down); PMID 20205716, 31581708, 31679687, 14729612, 35631174, 34913078, 29991512, 31201812
- NDRG2: ExTRI2 (2 up, 1 down); PMID 20127388, 25889839, 23558861, 14985363, 26208882
- NDUFA13: ExTRI2; PMID 28867181
- NECTIN1: ExTRI2; PMID 20455254
- NEDD4: ExTRI2; PMID 18307411, 37605223, 26193427
- NEDD9: ExTRI2 (2 up, 1 down); PMID 28125432, 26844528, 32903925
- NEFH: ExTRI2; PMID 22618383, 22216762
- NES: ExTRI2 (2 up, 0 down); PMID 23762260, 24187831, 27468976
- NEU1: ExTRI2; PMID 33123278
- NEU2 (neuraminidase 2): ExTRI2 (3 up, 0 down); PMID 16869890, 18384747
- NEU3: ExTRI2; PMID 26022181
- NEUROD1: ExTRI2; PMID 24415347
- NEUROD2: ExTRI2; PMID 29494346
- NEUROG1: ExTRI2; PMID 16136056
- NEUROG3: ExTRI2 (2 up, 0 down); PMID 12808085, 23595988
- NFATC1: ExTRI2 (18 up, 3 down); PMID 15067058, 10367897, 26472929, 22131333, 33934091, 31020651, 31260729, 31972221 and 13 more
- NFE2L2: ExTRI2 (227 up, 16 down); PMID 36113339, 28849040, 21504365, 30909091, 28128361, 35672836, 31062620, 27588483 and 215 more
- NFIL3: ExTRI2 (2 up, 0 down); PMID 27252523, 20851878
- NFKB2: ExTRI2 (2 up, 0 down); PMID 16613850
- NFKBIA: ExTRI2 (7 up, 4 down); PMID 22753407, 19891769, 31301558, 34630125, 33050597, 26460262, 24619416, 26877256 and 5 more
- NFKBIZ: ExTRI2; PMID 33907827
- NGB: ExTRI2; PMID 23765006, 31843526
- NGF: ExTRI2 (7 up, 2 down); PMID 27991911, 26608656, 22272762, 28654704, 28881783, 30670632, 25878713, 31512791 and 1 more
- NID1: ExTRI2; PMID 35689951
- NKAP: ExTRI2 (2 up, 0 down); PMID 30464609
- NLRP1 (NLR family pyrin domain containing 1): ExTRI2 (2 up, 0 down); PMID 26162710
- NLRP3: ExTRI2 (14 up, 5 down); PMID 28083517, 31759058, 33078829, 36816288, 36751854, 34537816, 32929041, 34829577 and 10 more
- NOL3: ExTRI2 (2 up, 0 down); PMID 24345425, 31264208
- NOS1: ExTRI2 (17 up, 0 down); PMID 15983249, 19726747, 17082483, 19570880, 11038355, 18652836, 29163149, 21235400 and 8 more
- NOS2: ExTRI2 (102 up, 24 down); PMID 18250410, 25160751, 15030977, 20934465, 25026355, 23143065, 21107779, 12624428 and 106 more
- NOS3: ExTRI2 (395 up, 11 down); PMID 27713157, 27448998, 37841392, 15526284, 29312484, 26909517, 10908731, 30026730 and 365 more
- NOTCH1: ExTRI2 (17 up, 0 down); PMID 29725418, 26850133, 26117016, 18924608, 29180109, 33538798, 33015852, 30478302 and 9 more
- NOTCH2: ExTRI2; PMID 30478302
- NOTCH3: ExTRI2 (3 up, 0 down); PMID 35931736, 32749453
- NOX1: ExTRI2 (11 up, 1 down); PMID 19917703, 16762923, 24792722, 29242061, 19293636, 22144277, 18347018, 20230789
- NOX3: ExTRI2 (2 up, 0 down); PMID 17583407, 18347018, 22144277
- NOX4: ExTRI2 (14 up, 4 down); PMID 24946933, 25798836, 17318262, 35140544, 27212017, 23824914, 20396861, 34310992 and 10 more
- NPAS4: ExTRI2; PMID 19083991
- NPHS2: ExTRI2; PMID 31638199
- NPPA: ExTRI2 (28 up, 4 down); PMID 10799529, 36067399, 15574430, 16882732, 25451332, 24177599, 23419986, 33602886 and 11 more
- NPPB: ExTRI2 (4 up, 1 down); PMID 25698234, 36067399, 9931118, 31886717, 26446173, 18343721
- NPY: ExTRI2 (4 up, 1 down); PMID 22876196, 19332486, 20064661, 16783365, 15665505, 18562618
- NQO1: ExTRI2 (33 up, 2 down); PMID 26075390, 18404535, 21989390, 29172017, 25063033, 22019741, 29423494, 35697158 and 25 more
- NR0B1: ExTRI2 (2 up, 0 down); PMID 19726747, 23589295
- NR0B2: ExTRI2; PMID 34780782, 31011187
- NR1H2: ExTRI2; PMID 25714463
- NR1H3: ExTRI2 (4 up, 1 down); PMID 33224867, 19888469, 22503545, 37146709, 19229075
- NR2F2: ExTRI2; PMID 33166992
- NR3C2: ExTRI2 (3 up, 0 down); PMID 19029984, 24603367, 20533072
- NR4A2: ExTRI2 (4 up, 0 down); PMID 32114387, 19246938, 25953901, 35132190
- NR4A3: ExTRI2 (2 up, 0 down); PMID 19720740
- NRAS: ExTRI2 (4 up, 0 down); PMID 27768959, 28371605, 28162280
- NRF1: ExTRI2 (2 up, 0 down); PMID 21486948, 18845810, 23437041
- NRP1 (neuropilin 1): ExTRI2 (2 up, 0 down); PMID 12618892, 12910515
- NRP2: ExTRI2; PMID 24121493
- NT5E: ExTRI2 (2 up, 0 down); PMID 33463071, 37611643, 36823590, 25275597
- NTF3: ExTRI2; PMID 22272762
- NTN1: ExTRI2 (3 up, 0 down); PMID 24333914, 26393880, 28373074
- NTN4: ExTRI2; PMID 30514230
- NTRK1: ExTRI2; PMID 16619032, 35917517
- NTRK2: ExTRI2 (3 up, 2 down); PMID 31245181, 22546756, 34790379, 16778834, 37626746, 32868905
- NTRK3: ExTRI2; PMID 11751416
- NUAK1: ExTRI2 (9 up, 0 down); PMID 36480792, 15060171, 33986861, 30121842, 13679856, 25412236, 12409306, 29575772
- NUCKS1: ExTRI2; PMID 35069784
- NUSAP1: ExTRI2; PMID 35485274
- OCA2: ExTRI2 (4 up, 0 down); PMID 16061647, 12808093, 19531639
- OCLN: ExTRI2 (10 up, 3 down); PMID 23019073, 37599236, 29767093, 24051092, 27823626, 31110245, 25888524, 36026589 and 5 more
- ODC1: ExTRI2 (6 up, 1 down); PMID 19135973, 19526459, 24464033, 28157137, 22230191, 17234720, 14519103
- OGA: ExTRI2; PMID 31629474
- OGG1: ExTRI2 (6 up, 4 down); PMID 24976129, 36528059, 18599524, 21925250, 27611085, 19631197, 21541882
- OGN: ExTRI2 (2 up, 0 down); PMID 28923059
- OLFM4 (olfactomedin 4): ExTRI2; PMID 26973250
- OLR1: ExTRI2 (4 up, 2 down); PMID 21383245, 34273665, 24069345, 19150883, 28072480
- OPRD1: ExTRI2 (2 up, 0 down); PMID 20399742, 24152443
- ORAI1: ExTRI2 (3 up, 0 down); PMID 22031597, 34063470, 26792278, 25015419
- ORC1: ExTRI2 (2 up, 0 down); PMID 35616326, 23705826
- OSBPL8: ExTRI2; PMID 23812417
- OSGIN1: ExTRI2; PMID 28807874
- OSM: ExTRI2 (5 up, 1 down); PMID 26712749, 36829975, 35723323, 36903664, 35011361, 25198901
- OTUB2 (OTU deubiquitinase, ubiquitin aldehyde binding 2): ExTRI2; PMID 37334762
- OTUD4 (OTU deubiquitinase 4): ExTRI2; PMID 26497956
